Pathway: protein lipoylation via endogenous pathway
Organism: Desulfotalea psychrophila (strain LSv54 / DSM 12343)

Class: Protein modification

Sub-pathway: protein N(6)-(lipoyl)lysine from octanoyl-[acyl-carrier-protein]
Step 1 of 2: Octanoyltransferase, gene lipB (DP0297), UniProt Q6ARJ9, EC 2.3.1.181
  octanoyl-[ACP] + L-lysyl-[protein] = N(6)-octanoyl-L-lysyl-[protein] + holo-[ACP] + H(+) [RHEA:17665]
  Location: Cytoplasm
  Evidence for the pathway: by sequence model
Step 2 of 2: Lipoyl synthase, gene lipA (DP0296), UniProt Q6ARK0, EC 2.8.1.8
  [[Fe-S] cluster scaffold protein carrying a second [4Fe-4S](2+) cluster] + N(6)-octanoyl-L-lysyl-[protein] + 2 oxidized [2Fe-2S]-[ferredoxin] + 2 S-adenosyl-L-methionine + 4 H(+) = [[Fe-S] cluster scaffold protein] + N(6)-[(R)-dihydrolipoyl]-L-lysyl-[protein] + 4 Fe(3+) + 2 hydrogen sulfide + 2 5'-deoxyadenosine + 2 L-methionine + 2 reduced [2Fe-2S]-[ferredoxin] [RHEA:16585]
  Cofactors: [4Fe-4S] cluster
  Location: Cytoplasm
  Evidence for the pathway: by sequence model
